Curated chemical-gene interactions, Comparative Toxicogenomics Database (part 1 of 14)
Organism: Mus musculus

The compound results in increased expression of mRNA:
- Aamp, Aatf, Abca6, Abcb11, Abcc1, Abcc3, Abcc5, Abcf1, Abcf2, Abhd2, Abhd6, Abi2, Abi3, Abl1, Acadl, Acadm, Acadsb, Acat2, Acat3, Acbd3, Ace, Acot10, Acp3, Acp5, Acsbg1, Actg2, Actn1, Actn2, Actr1a, Actr2, Actr3, Adam17, Adam18, Adam2, Adam8, Adam9, Adamtsl5, Adat2, Adcy6, Adcy9, Add3, Adgrb2, Adh1, Adh5, Adipor1, Adm, Adsl, Afg3l1, Agap3, Agfg1, Agr2, Ahsg, Ahsp, Aif1, Aifm1, Aifm2, Prg3, Aig1, Aimp1, Akap3, Akap8, Akr1a1, Akt1s1, Alad, Alcam, Aldh3b1, Aldh5a1, Aldoc, Alg3, Alg9, Alox12, Alox12e, Alox5ap, Alppl2, Als2, Ambp, Amz2, Anapc7, Ank, Ankfy1, Ankrd24, Anln, Anp32b, Antxr1, Anxa1, Anxa2, Anxa3, Anxa4, Anxa6, Ap1m2, Ap1s1, Ap3b1, Ap3m1, Ap3s1, Ap3s2, Ap4m1, Apba3, Apbb2, Apeh, Apex1, Apex2, Aplp1, Apoh, App, Appl2, Aprt, Aqp3, Araf, Zbtb8os, Arcn1, Arf1, Arfgap2, Arg1, Arhgap1, Arhgap18, Arhgef1, Arhgef12, Arhgef7, Arid3b, Arid4a, Arl1, Arl2, Arl2bp, Arl6ip1, Armc1, Arpc1a, Arpc2, Arpc3, Arpc4, Arpc5, Art5, As3mt, Asah1, Asb12, Asb17, Asb6, Ascc2, Asf1b, Asic2, Atad1, Atad3a, Ate1, Atf5, Atg7, Atp5f1a, Atp5f1b, Atp5f1c, Atp5f1d, Atp5f1e, Atp5me, Atp5mf (PMID 17942748)
- Atp5mg, Atp5pd, Atp6v0c, Atp6v1a, Atp6v1d, Atp6v1e2, Atp7a, Atxn10, Avpi1, Azgp1, Azi2, Azin1, B4galnt1, B9d1, Bag3, Baiap2, Banf1, Barhl1, Bbc3, Bccip, Bckdha, Bckdk, Bcl2l13, Bclaf1, Bcs1l, Bex1, Bex3, Bicd2, Birc3, Birc5, Birc6, Blcap, Blvra, Bmp1, Borcs5, Brca2, Brf1, Brms1, Bsg, Btbd9, Btg1, Bub1, Bub1b, Bysl, Bzw1, C1qa, C1qtnf3, C1qtnf4, C1qtnf6, C4b, C6, Cab39l, Cabin1, Cacna1g, Cacna1s, Cacng4, Cacybp, Calb1, Calm1, Calml4, Calr3, Camk1d, Camk2b, Camk4, Camkk2, Capg, Capza1, Capza3, Capzb, Cpb1, Ca5b, Card10, Carhsp1, Cars1, Casp1, Cbfa2t3, Cbfb, Cbl, Cbr1, Ccl11, Ccl17, Ccl2, Ccna2, Ccnb2, Ccnd3, Ccnf, Ccng1, Ccnh, Ccnl1, Ccr5, Cct2, Cct6a, Cct7, Cct8, Cd164, Cd200, Cd2bp2, Cd38, Cd47, Cd48, Cd55b, Cd63, Cd79b, Cd86, Cd8a, Cd8b1, Cdc16, Cdc25a, Cdc26, Cdc37l1, Cdc42se1, Cdc6, Cdc7, Cdca4, Cdca5, Cdca8, Cdk12, Cdk14, Cdk18, Cdk3, Cdt1, Cdv3, Cdyl, Ceacam10, Cebpb, Cebpz, Celsr1, Celsr3, Cenpa, Cep131, Ces1e, Cfb, Cfh, Chaf1b, Chchd6, Chd1, Chek1, Chst1, Chst10, Chst12, Chtf18, Cib1, Ciz1, Ckm, Cks1b, Cks2, Clcnkb, Cldn3, Cldn4, Cldn7, Clec11a (PMID 17942748)
- Clec4a2, Clic1, Clk4, Clock, Clpp, Cltc, Cmas, Cnih2, Cnnm2, Cog4, Cog6, Col11a1, Col15a1, Col1a1, Col1a2, Col26a1, Col2a1, Col4a2, Col5a1, Col5a2, Col6a1, Col6a2, Col6a3, Col8a1, Commd1, Commd10, Commd2, Commd7, Comp, Copb2, Cops4, Cops6, Cops8, Copz1, Coro1a, Coro1c, Coro2b, Coro7, Cox7a2l, Cox7c, Cp, Cpd, Homer2, Cpne3, Cpne8, Cpox, Cpt2, Crabp2, Cramp1, Crb3, Creb3l3, Crip1, Crnkl1, Crtap, Cry1, Cryaa, Cryab, Cryba2, Crygb, Crygn, Crygs, Cryl1, Cse1l, Csf1, Csf2, Csf2rb2, Csk, Csnk1g1, Csnk2a1, Csnk2a2, Csnk2b, Csrnp1, Cstf2, Cstf2t, Ctcf, Ctdp1, Ctdspl, Cth, Ctnna2, Ctnnbl1, Ctps1, Ctr9, Ctsa, Ctsh, Ctsl, Ctsw, Cutc, Cux1, Cux2, Cxcl1, Cxxc5, Cyb5a, Cyc1, Cygb, Cyp2j5, Cyp2s1, Cyp3a11, Dap, Dars1, Daxx, Dazap1, Dbil5, Dbn1, Dbp, Dcaf8, Dcpp1, Ddit3, Ddit4, Ddost, Ddx24, Ddx25, Ddx27, Ddx39a, Ddx3y, Ddx41, Ddx42, Ddx56, Ddx6, Def8, Defa23, Defa29, Degs1, Derl2, Dhcr7, Dhfr, Dhrs7, Dhx15, Dhx29, Dhx30, Dhx40, Diaph3, Dio2, Dkkl1, Dlx5, Dmtn, Dnai1, Dnajb1, Dnajb11, Dnajb4, Dnajc15, Dnajc30, Dnajc5b, Dnase1, Dner, Dnm1l, Dnmt1, Dntt, Dok3, Dok4, Dolpp1, DP1 (PMID 17942748)
- Dpagt1, Dpf2, Dpp8, Drg1, Drg2, Dst, Dstn, Dtnb, Dtnbp1, Dtx3, Dusp10, Dusp14, Dusp22, Dut, Dvl1, Dvl2, Dynlrb2, Ebi3, Ebp, Echdc3, Edem1, Edf1, Edn1, Eed, Eef2, Eef2k, Efl1, Egfr, Ehd3, Ehd4, Ehmt2, Eif1, Eif1a, Eif2b4, Eif2s1, Eif3a, Eif3d, Eif3e, Eif3f, Eif3g, Eif3h, Eif3i, Eif3j1, Eif4a3, Eif6, Elavl1, Elk3, Elovl6, Elp1, Emc8, Emid1, Eml2, Emp2, Emp3, Eno1, Eno3, Enpp1, Enpp6, Ep400, Epb41l2, Epcam, Ephx1, Eps8l3, Erh, Erlin2, Erp29, Esam, Espl1, Etfdh, Ewsr1, Exog, Exosc10, Exosc4, Exosc5, Ext2, Eya2, Eya3, Faah, Fabp4, Fabp5, Fadd, Fads1, Faf1, Fah, Fam3d, Fancc, Fank1, Fap, Far1, Fars2, Farsa, Fbh1, Fbn1, Fbxl8, Fbxo34, Fbxo9, Fbxw11, Fbxw5, Fcer1g, Fcgrt, Fech, Fer, Fezf2, Fgd1, Fgd4, Fgf6, Fgfr1op2, Fgfrl1, Fgl1, Fh1, Fis1, Fkbp10, Fkbp3, Fkbp4, Fkbp7, Fkbpl, Flot1, Fnbp1, Fnbp1l, Fosl1, Fras1, Frmd4a, Fscn1, Fscn3, Fubp1, Fuca1, Fxr1, Fxyd3, Fxyd4, Fzr1, G0s2, G6pc3, Gabarapl2, Gabpb1, Gad2, Gadd45b, Gadd45g, Galnt10, Galnt2, Galnt6, Ganab, Gap43, Gart, Gas2, Gata4, Gba1, Gc, Gda, Gdf3, Gemin7, Gfm1 (PMID 17942748)
- Ggnbp2, Ggt7, Gigyf2, Gipc1, Gjb5, Gk2, Glg1, Glo1, Glud1, Glycam1, Gmip, Gmpr, Gna14, Gng3, Gnpda2, Golga1, Gorasp2, Gosr1, Gosr2, Gpaa1, Gpc1, Gpi1, Gpn1, Gpr108, Gpr35, Gps2, Gpsm1, Gpx1, Gpx5, Gpx7, Grap, Grb2, Grb7, Grhpr, Grin2b, Grin2c, Grina, Grn, Grpel1, Grpel2, Grtp1, Gsc, Gsg1, Gss, Gsta2, Gsta4, Gstt2, Gtf2b, Gtf2e2, Gtf2f1, Gtf2f2, Gtf2i, Gtpbp1, Gtpbp2, Gtpbp4, Gtse1, H2ac18, H2az1, H2az2, H2-DMa, H2-T22, H3c15, H3f3a, H3f3b, Hars1, Hat1, Haus1, Hax1, Hba-x, Hbb-b2, Hbs1l, Hdac1, Hdac11, Hdac2, Hdac3, Hdc, Hdgf, Helb, Hells, Herc4, Hfe, Hic2, Higd1a, Hint1, Hk1, Hmbs, Hmgb1, Hmgb3, Hmgcl, Hmgcs1, Hmgn1, Hnf1a, Hnrnpa3, Hnrnph2, Hnrnpll, Homer1, Hoxa2, Hoxb5, Hoxb6, Hoxb7, Hoxc6, Hpcal4, Hpse, Hras, Hsd17b3, Hsp90ab1, Hspa14, Hspa1l, Hspa4l, Hspa9, Hspb3, Hspb7, Hsph1, Htatip2, Hunk, Ica1, Icmt, Idh3g, Ifi44, Ifi47, Ifitm1, Ifrd2, Tor1aip2, Ift172, Ift27, Igfbp5, Il1b, Il4i1, Il5, Ilf2, Ilf3, Impact, Ing4, Inhba, Ino80b, Insl3, Ipo11, Ipo4, Ipo7, Irag2, Ireb2, Irf3, Irf9, Isg20, Islr, Prss29, Itga6, Itgb3, Itgb7, Itih4 (PMID 17942748)
- Itm2b, Ivns1abp, Izumo1r, Jam2, Jarid2, Jph3, Kcmf1, Kcnh2, Kctd15, Kctd3, Kdelr3, Kdm1a, Kif20a, Kif23, Kif4, Kif5b, Kifc3, Kit, Klf13, Klf5, Klf9, Klhl11, Klhl29, Kpnb1, Krt14, Krt7, Krt8, Krtcap2, Krtcap3, Lamb2, Lamc2, Lancl1, Lancl2, Larp4, Lbr, Lck, Ldha, Lef1, Leng1, Lepr, Letm1, Lgals1, Lgals7, Lhfpl2, Lig1, Limk1, Lin7b, Lix1, Lman2, Lmcd1, Lmln, Lmod1, Sh2b3, Lonp1, Loxl1, Lrg1, Lrp1b, Lrrfip1, Lsm4, Ltf, LTO1, Lum, Ly6a, Ly6e, Ly6g6c, Lyar, Lypla1, Lypla2, Lyzl1, M6pr, Macf1, Macroh2a1, Maea, Mafg, Mafk, Magoh, Man1a2, Maob, Map2k7, Map3k10, Map4, Map4k1, Map6, Mapk1, Mapk13, Mapk14, Mapk7, Mapk8ip3, Mapkapk2, Mapt, Marchf5, Marchf7, Marco, Mark2, Mark3, Mast1, Matk, Matn2, Matr3, Mb, Mbd3, Mboat2, Mccc2, Mcfd2, Mcm2, Mcm6, Mcm7, Mdm2, Mea1, Mecr, Med13, Med25, Med28, Med4, Megf6, Melk, Men1, Mesp2, Metap1d, Metap2, Mfap3, Mfap4, Mgat1, Mgat2, Mgll, Mgst3, Mid1, Midn, Mknk2, Mkrn2, Mlc1, Mlx, Mmel1, Mmp23, Mmp3, Mmp9, Mmut, Mocos, Morf4l2, Mov10l1, Mpg, Mpp1, Mrpl11, Mrpl12, Mrpl13, Mrpl15, Mrpl17, Mrpl19, Mrpl2, Mrpl20 (PMID 17942748)
- Mrpl28, Mrpl3, Mrpl35, Mrpl39, Mrpl4, Mrpl45, Mrpl49, Mrpl51, Mrpl53, Mrpl54, Mrpl58, Mrps12, Mrps15, Mrps17, Mrps18a, Mrps21, Mrps33, Mrps35, Mrps5, Ms4a6d, Msc, Msh6, Msl3, Msra, Msrb1, Msrb2, Msx2, Mt2, Mtap, Mtch2, Mtf1, Mthfd1, Mthfd2, Mtor, Mtss1, Mutyh, Mxi1, Myb, Mybpc2, Mycbp, Mycn, Myg1, Myh7, Myl1, Myl7, Myo1b, Myo1c, Naa10, Naa15, Naa16, Naa35, Naalad2, Nae1, Naga, Nans, Nap1l1, Nap1l4, Nap1l5, Nat8, Ncaph, Ncf2, Ncf4, Ncoa4, Ndrg2, Ndst2, Ndufa1, Ndufa10, Ndufa8, Ndufa9, Ndufb5, Ndufb7, Ndufb9, Ndufs5, Ndufs8, Ndufv1, Ndufv2, Necab3, Nectin3, Nedd1, Nedd4l, Neil3, Nek4, Nek8, Nelfa, Nelfcd, Nelfe, Nes, Nf2, Nfe2l1, Nfkbiz, Nfrkb, Nfx1, Ngp, Nherf1, Nid2, Nifk, Nkiras1, Nkiras2, Nlk, Nme6, Nme8, Nnat, Nnmt, Nop2, Nol7, Nol8, Nomo1, Nono, Nop56, Nop58, Nos3, Notch3, Npepps, Npm3, Nqo1, Nr1h3, Nr1i3, Nr2e3, Nr4a1, Nr5a2, Nradd, Nrbp1, Nrm, Nsun2, Nsun6, Nt5c1b, Nt5c2, Nt5c3, Ntan1, Nucb1, Nucb2, Nudc, Nudt1, Nudt21, Nudt4, Nudt6, Nudt7, Nuf2, Nup155, Nup160, Nup35, Nup50, Nup93, Nusap1, Nxt1, Oas1a, Oas1f, Oaz1, Obscn, Ociad1 (PMID 17942748)
- Oga, Ogfr, Ogn, Olfm1, Olfml3, Opa1, Ormdl3, Osbpl1a, Osbpl2, Osr1, Otub2, Ovol1, Ovol2, Oxct2b, P4ha2, P4hb, Pabpc1, Pacsin2, Padi2, Pafah1b1, Paip2, Pak1ip1, Pak4, Pan2, Rdh14, Papolb, Parp2, Pax1, Pbk, Pcbp1, Pcca, Pccb, Pcdh7, Pck1, Pcnx1, Pcolce2, Pcp4, Pcsk2, Pcsk6, Pcyt1a, Pdap1, Pdcd2, Pde6d, Pde9a, Pdgfa, Pdhb, Pdia4, Pdlim1, Pdlim3, Pdpn, Pemt, Penk, Pepd, Per1, Perp, Pex11b, Pex2, Pex3, Pfdn1, Pfdn6, Pfkm, Pgd, Pgf, Pgm1, Phc2, Phf5a, Phf7, Phldb1, Phox2a, Pias2, Pick1, Pigq, Pik3c2a, Pim2, Pim3, Pin1, Pin4, Pip5k1c, Pitpna, Pitrm1, Piwil2, Pkib, Pkn2, Pla2g10, Pla2g2a, Pla2g2d, Plcd4, Plcg2, Plek2, Plekha2, Plekha3, Plekhb1, Plekhh2, Plk4, Plpp1, Pmm1, Pmpcb, Pnpla2, Pnpla3, Pold1, Pold2, Pold4, Poldip2, Pole, Pole3, Pole4, Polg2, Polr1a, Polr1c, Polr1f, Polr2c, Polr2d, Polr2e, Polr2g, Polr2k, Polr3f, Polr3k, Pomc, Pop1, Pop4, Por, Porcn, Ppan, Ppara, Ppargc1b, Ppat, Pphln1, Ppif, Ppih, Ppil2, Ppox, Ppp1r14b, Ppp1r15b, Ppp1r1b, Ppp1r2, Ppp1r8, Ppp2ca, Ppp2r1a, Ppp2r2a, Ppp2r2c, Ppp2r5e, Ppp4r1, Ppp5c, Ppp6c, Pprc1, Ppy, Pqbp1, Prap1, Prc1, Prdx2, Prdx3 (PMID 17942748)
- Prdx4, Preb, Prep, Prickle3, Prim1, Prkaca, Prkar1a, Prkar1b, Prkg2, Prkrip1, Prl, Prl6a1, Prm3, Prmt1, Prpf18, Prpf3, Prpf31, Prpf4b, Prpf8, Prpsap1, Prss16, Prss2, Psma1, Psma6, Psmb1, Psmb10, Psmb2, Psmb3, Psmb4, Psmc1, Psmc2, Psmc4, Psmc5, Psmd13, Psmd7, Psmd8, Psme1, Psme3, Pspc1, Pstpip1, Ptbp3, Ptch1, Ptdss1, Ptger4, Ptges, Ptgs1, Ptpn2, Ptpn23, Ptpre, Pts, Pudp, Pura, Purb, Pwwp2b, Pxk, Pycr1, Pycr2, Pygm, Qars1, Qpctl, Rab17, Rab18, Rab1a, Rab20, Rab28, Rab29, Rab3d, Rab6a, Rab8a, Rabep1, Racgap1, Rad1, Rad51b, Rad9a, Rae1, Ralb, Ralgds, Ralgps1, Ranbp1, Ranbp10, Rangap1, Rap1gds1, Rara, Rasa2, Rasd1, Rasgrf1, Rassf1, Mak16, Rbm3, Rbm39, Rbm4, Rbm6, Rbm8a, Rbpms, Rbx1, Rcc1, Rcn1, Rdh10, Rdh11, Rdm1, Reep6, Relb, Reln, Rfc1, Slc19a1, Rfc2, Rfc3, Rfc4, Rgma, Rgs19, Rgs2, Rgs3, Rgs5, Rheb, Rhoa, Rhobtb1, Rhobtb2, Rhoq, Ribc2, Rigi, Ring1, Ripk1, Rlbp1, Rnaseh2a, RNASET2, Rnf112, Rnf126, Rnf128, Rnf130, Rnf151, Rnf166, Rnf6, Rnh1, Rnpep, Rnps1, Robo1, Ropn1, Rp9, Rpa1, Rpa3, Rpf2, Rpgrip1, Rpl18, Rpl18a, Rpl22, Rpl24, Rpl36al, Rpn2, Rpp14, Rpp40, Rps11 (PMID 17942748)
- Rps14, Rps18, Rps20, Rps24, Rps27l, Rps3a1, Rps6ka1, Rps6ka2, Rps6ka6, Rps8, Rpsa, Rras2, Rrbp1, Rrp9, Rrs1, Rtca, Runx1t1, Ruvbl2, S100a11, S100a14, S100a16, S100a6, S100a8, Sap18, Sap30bp, Sar1a, Sardh, Satb1, Sav1, Scamp1, Scamp5, Scd2, Scg3, Scp2, Scpep1, Sdad1, Sdhc, Sdhd, Sec11c, Sec14l4, Sec23ip, Sec61a1, Sec61b, Sec61g, Sec63, Selenbp1, Selenos, Sema3f, Sema6d, Sema7a, Serf1, Serf2, Serpina1a, Serpina1b, Serpinb1a, Serpinb5, Serpind1, Serpinf2, Serping1, Serpini1, Sesn1, Set, Setdb1, Sf3b3, Sfpq, Sfswap, Sftpc, Sftpd, Sfxn1, Sh2b1, Sh3bgrl3, Sh3gl1, Sh3glb2, Sh3rf2, Shcbp1, Shmt1, Sigmar1, Skap2, Skic2, Skil, Skp1, Slamf7, Slbp, Slc11a2, Slc12a4, Slc16a1, Slc1a1, Slc1a2, Slc20a1, Slc22a13, Slc22a17, Slc23a2, Slc25a13, Slc25a19, Slc25a25, Slc26a4, Slc29a1, Slc30a1, Slc30a6, Slc30a9, Slc31a1, Slc34a3, Slc35a4, Slc35b1, Slc35b4, Slc36a2, Slc39a7, Slc39a8, Slc40a1, Slc49a4, Slc4a2, Slc6a9, Slc7a7, Slc7a8, Slco4a1, Slfn3, Slk, Smad1, Smarca2, Smarca4, Smarca5, Smarcad1, Smarcc1, Smarce1, Smc1b, Smc2, Rexo2, Smn1, Smndc1, Smoc1, Smpdl3b, Smu1, Smyd5, Snrpa, Snrpa1, Snrpb2, Snrpc, Snrpd1, Snupn, Snx1, Snx11, Snx12, Snx3, Snx4, Snx5, Socs3, Socs5, Socs6, Sod1, Sod2 (PMID 17942748)
- Sorbs3, Sorl1, Sox4, Sox5, Spa17, Spag5, Sparc, Sparcl1, Spata3, Spata6, Spg7, Spint2, Spon1, Spp1, SPRR2A, Spsb3, Sqstm1, Sra1, Srm, Srp19, Srp54a, Srp9, Srpk3, Srpra, Srprb, Srpx2, Srsf4, Srsf6, Ssrp1, Sstr2, Ssx2ip, St14, St3gal3, St7, St8sia5, Stag3, Stambp, Stard10, Stard6, Stard7, Stat2, Stc2, Stk11, Stk25, Stk33, Stk38, Stk38l, Stmn1, Stmn2, Strap, Stt3a, Stub1, Stx16, Stx17, Stx2, Stx3, Stx5a, Stx8, Styx, Suclg1, Sugp1, Sugt1, Sulf2, Supt5, Susd2, Suz12, Sycn, Syngap1, Sytl4, Tacstd2, Taf12, Taf3, Taf5l, Taf6, Tars1, Tax1bp3, Tbc1d14, Tbcb, Tbk1, Tbpl1, Tbrg4, Tceal8, Tcerg1, Tcf3, Tcf4, Tcl1, Tcof1, Tdg, Tef, Tekt1, Tekt2, Terf2ip, Tes, Tfam, Tfcp2l1, Tfdp1, Tff1, Tgfa, Tgfbr2, Tgm2, Thap4, Thbd, Thumpd3, Thyn1, Tial1, Timeless, Timm10, Timm10b, Timm17a, Timm17b, Timm22, Timm8b, Timp3, Tiparp, Tjap1, Tjp1, Tk1, Tkt, Tlr6, Tm4sf1, Tmem132a, Tmem14c, Tmem38a, Tmem39a, Tmem9, Tmpo, Tmprss6, Tmsb10, Tnni1, Tnnt3, Tns1, Tns2, Tomm34, Tomm70a, Top2a, Topors, Tor2a, Tox3, Tpd52, Tpp2, Traf3, Tram2, Trappc4, Trem2, Trerf1, Trex2, Trib3, Trim11, Trim27, Trim32 (PMID 17942748)
- Trim39, Trim69, Trip12, Trip13, Trip6, Trmt1, Trmt10b, Trp53, Trp53inp2, Trub2, Tslp, Tspan14, Tspan17, Tspan5, Tspan8, Tssc4, Tssk2, Tssk4, Ttc13, Tuba1a, Tuba1c, Tuba1b, Tuba3a, Tuba8, Tubb3, Tubb6, Tubgcp2, Tufm, Tulp4, Tusc3, Twist2, Twsg1, Txn1, Txn2, Tyrobp, Uaca, Uba2, Uba7, Ubac1, Ube2c, Ube2d2a, Ube2e1, Ube2g2, Ube2h, Ube2j1, Ube2m, Ube2r2, Ube2v2, Ube3c, Ubl3, Ubl5, Ubqln1, Ubtd1, Ubtf, Ubxn4, Uck2, Ucp2, Ugcg, Ugdh, Ugp2, Uhrf1, Unc50, Unc5c, Upp1, Uqcrb, Uqcrc1, Uqcrfs1, Usp1, Usp2, Usp39, Usp4, Usp48, Usp54, Usp7, Utf1, Vamp8, Vasn, Vav1, Vbp1, Vdac1, Vdac3, Vegfa, Vgll4, Vhl, Vnn3, Vps16, Vps29, Vps33a, Wasf3, Wdr36, Wdr4, Wdr45, Wdr46, Wdr47, Wdr5b, Wfdc1, Wfdc18, Wfs1, Wnt3a, Wnt4, Wsb2, Xpnpep2, Xpo7, Ybx3, Yif1a, Ythdf2, Ywhae, Ywhah, Zbtb7b, Zc3h3, Zc3h7a, Zc3h8, Zdhhc14, Zdhhc16, Zdhhc17, Zdhhc3, Zdhhc5, Zfand5, Zfp148, Zfp207, Zfp212, Noazfp, Zfp36, Zfp367, Zfp511, Zfpl1, Zgpat, Zkscan6, Zmynd11, Zmynd8, Znhit2, Znrf1, Zranb2, Zswim3, Zyx (PMID 17942748)
- Acp1, Ada, Ahsa1, Akt1, Ap1g1, Appl1, Arfip2, Atp5po, Aurkb, B4galt1, Capns1, Cct5, Cd55, Cdc42, Cdhr1, Cdkn1a, Cdr2, Cftr, Cga, Chil3, Cox5b, Creg1, Cs, Cyba, Cyp11a1, Dlgap4, Eef1g, Erlin1, F8, Fmnl3, Foxn1, Galnt3, Git2, Guk1, Hal, Hmox1, Hnrnpu, Hprt1, Il3ra, Jpt1, Kars1, Kdelr2, Klk1b26, Kyat3, Lyn, Mrps31, Mybl2, Napa, Ndufb8, Nek6, Nop58, Pa2g4, Pdk3, Pgap2, Polr1d, Ppm1a, Prodh2, Ptger2, Ralgps2, Rrp15, S100a5, Scyl1, Sdhb, Sem1, Sfn, Sh3bp2, Siah2, Slc2a1, Slc30a3, Snrpe, Ssr2, Sub1, Sumo1, Syngr1, Taf9, Thop1, Tmem131, Tpm3, Treh, Tst, Ubc, Ube2d3, Ube2k, Ube2l3, Uimc1, Uqcrh, Vcp, Vti1a, Wdr5, Xbp1, Ywhab (PMID 17555576)
- Aqp8, Arf2, Arf4, Asns, Atf4, Atp1b3, Atp5mc1, Bop1, C3, Calr, Ca2, Ccnd1, Cct3, Cct4, Cdc37, Celf2, Ckmt1, Cstb, Cycs, Dnajc3, Eif2s2, Eif4e, Eif5, Fen1, G6pdx, Gja1, Glrx3, Got1, Gspt1, Hmgb2, Hnrnpab, Hsp90aa1, Hspa4, Hspa5, Hspa8, Hspe1, Id1, Igf1, Irf7, Jun, Krt19, Lmna, Manf, Map2k2, Msmo1, Nedd8, Nme1, Odc1, Pgk1, Phb1, Phb2, Phgdh, Ppm1g, Psma4, Psma5, Psmb5, Rabggtb, Ran, Serpinh1, Slc25a4, Slc25a5, Smarcd2, Sqle, Ssr4, Tcn2, Tcp1, Timm23, Tubb5, Txnrd1, Xpnpep1 (PMID 16174780)
- Adgre1, Adgre5, Aldh18a1, Apoa4, Apoc2, C1qb, C1qc, Cd53, Cd5l, Cd68, Cdh1, Cdk1, Cfp, Ckb, Csf1r, Ctss, Cyp17a1, Cyp2d9, Cyp7b1, Dsc2, Fabp7, H2ax, Ifi203, Ifi30, Il17ra, Isyna1, Krt4, Lifr, Ly86, Mrc1, Prtn3, Ptgds, Sgk1, Slc11a1, Slc34a2, Stat5a, Tff3, Uhmk1 (PMID 12072388)
- Actg1, Ccn1, Col4a1, Dnajc2, Dynll1, E2f1, Ets2, Fos, Ggt1, Gsr, Gstp2, Igfbp1, Junb, Jund, Krt17, Mad2l1, Map2, Myc, Myh3, Myl6, Pcnt, Star, Wdr1 (PMID 14976129)
- Aven, Ciapin1, Cox5a, Cox6b1, Des, Elob, Eprs1, Pdcd5, Psmd2, Ptprc, Sf1, Tomm20, Tubb2b, Ube2f (PMID 24096037)
- Aars1, Bcat1, Cnot4, Dctn2, Fbln2, Gzmc, Inhbb, Inpp5a, Lcn2, Mrps23, Pcna, Spsb2 (PMID 16467188)
- Cacna1h, Cacna1i, Ghsr, Insr, Kcnq2, Kcnq3, Kcnq5, Kiss1, Pparg, Trpc5 (PMID 29112739)
- Cxcl10, Cxcl9, Cxcr3, Egr1, Icam1, Il17a, Rorc (PMID 36329302)
- Aldoa, Cd24a, Hspd1, Krt13, Tubb4b (PMID 19400957)
- Atp2a3, Neurod1, Slc2a4 (PMID 29935216)
- Fgf15, Nr0b2, Sult2a1 (PMID 26040663)
- Cyp26b1, Il16 (PMID 31588058)
- Esr1, Esr2 (PMID 16606610)
- Il6, Tnf (PMID 27818225)
- Ar (PMID 16945680)
- Atf3 (PMID 16569931)
- Ccl5 (PMID 15885639)
- Cyp2b10 (PMID 12948398)
- Fshr (PMID 30675821)
- Pgr (PMID 17574608)
- Slc10a1 (PMID 34058177)
- Tgfb3 (PMID 12538720)

The compound affects the expression of mRNA:
- Aatf, Abca7, Abcb11, Abcb1a, Abcc1, Abcc3, Abcf2, Abhd12, Abhd14b, Abhd4, Abhd6, Abi1, Abi3, Abl1, Abtb1, Acadm, Acadsb, Acat2, Acbd3, Acot13, Acot3, Acp5, Acrv1, Acsbg1, Acsl1, Acsl3, Acsm2, Acta2, Actc1, Actr2, Actr3, Actr8, Adam17, Adam18, Adam9, Adamtsl4, Adat2, Adcy6, Adcy7, Adh1, Adipor1, Adm, Adpgk, Adprhl1, Agtpbp1, Ahsa2, Ahsg, Aif1, Ak2, Akap8, Akr1c21, Alad, Alas1, Aldh1a1, Aldh3a2, Aldh7a1, Alg9, Alox12, Alox12e, Alox5ap, Ambp, Ammecr1l, Amy1, Amz2, Anapc1, Anapc5, Anapc7, Ang, Angel2, Ank, Ank1, Ankrd23, Ankrd46, Anks3, Anln, Ano1, Anxa2, Anxa3, Anxa5, Ap1m1, Ap1m2, Ap1s1, Ap2a1, Ap3m1, Ap3s1, Apbb3, Apex1, Apex2, Aplp1, Apoa4, Apoc1, Apoe, App, Aprt, Aqp1, Aqp5, Aqp8, Arap3, Zbtb8os, Arcn1, Arf1, Arf2, Arf4, Arfrp1, Arg1, Arhgap18, Arhgap22, Arhgap45, Arhgef25, Arhgef7, Arid3b, Arl2, Arl2bp, Arl3, Arl4a, Armc10, Arnt, Arpc3, Arrb1, Arsa, As3mt, Asb6, Ascc2, Asf1a, Asf1b, Asgr1, Asph, Ate1, Atf2, Atf5, Atg2b, Atg7, Atp11c, Atp1b3, Atp2a2, Atp2b1, Atp5f1a, Atp5f1b, Atp5mc1, Atp6v0e2, Atp6v1b2, Atp6v1d, Atpsckmt, Atxn3, Avpi1, B2m, Acot7, Baiap2l1, Banf1, Bax (PMID 17555576)
- Bbs2, Bcat1, Bcl6b, Bcl7b, Bclaf1, Bcs1l, Bend5, Bex1, Bgn, Bicd2, Bicdl1, Birc5, Blcap, Bloc1s1, Bloc1s6, Blvra, Bmp6, Bnip3, Bok, Bola1, Bola2, Bop1, Borcs5, Braf, Brap, Brcc3, Brms1, Btbd1, Btg1, Bud23, Bzw1, C1qtnf6, C1s1, C3, C80502, Cabin1, Cachd1, Cacna1g, Cacna1s, Cacnb3, Cacnb4, Cacybp, Cald1, Calhm2, Calm1, Calr, Calr3, Camk1d, Capg, Caprin1, Capza3, Ca4, Card10, Carhsp1, Casp2, Casp6, Cavin3, Cbfa2t3, Cbr1, Vma22, Ccdc43, Ccdc50, Ccdc80, Ccdc91, Ccl11, Ccl21b, Ccn1, Ccnb2, Ccnd2, Ccnd3, Ccndbp1, Ccng1, Ccnl1, Ccpg1, Cct2, Cct3, Cct6b, Cct7, Cd302, Cd320, Cd36, Cd37, Cd38, Cd48, Cd53, Cd55b, Cd59a, Cd5l, Cd68, Cd83, Cd8a, Cd8b1, Cdc26, Cdc37, Cdc37l1, Cdc42bpa, Cdc6, Cdca4, Cdca5, Cdca7, Cdk1, Cdk18, Cdk6, Cdv3, Cdyl, Celf2, Cenpx, Cep68, Cep83, Cers5, Ces2a, Cfb, Cfd, Cfdp1, Cfh, Chek1, Foxn3, Chmp2a, Chst10, Chtf18, Cib1, Cirbp, Ckmt1, Cks1b, Cks2, Clcn4, Clic1, Clint1, Clk1, Clk4, Clmn, Clns1a, Clock, Clp1, Cltc, Cmas, Cmpk1, Cmtm2b, Cnn1, Cnot4, Col12a1, Col18a1, Col1a1, Col26a1, Col4a1, Col5a1, Col6a3, Commd3, Cope, Coq5 (PMID 17555576)
- Coro2b, Cox5a, Cox7a2, Cox7a2l, Cox8a, Cpa5, Cpe, Cpne8, Cpt1c, Creb3l2, Crebzf, Crhr2, Crip1, Crip3, Crispld2, Crls1, Crnkl1, Cryab, Crym, Cse1l, Csk, Csnk2a1, Csrp3, Cstb, Cstf3, Ctbs, Ctcf, Ctdspl, Ctnnbip1, Ctps1, Ctsf, Ctsh, Ctsl, Cul5, Cutc, Cwc15, Cx3cl1, Cxxc5, Cyc1, Cycs, Cyp21a1, Cyp2j9, Cyp2s1, Cyp4b1, Cyp7b1, Cysltr2, D17H6S56E-5, Dact2, Dap, Dazap1, Dazap2, Dbil5, Dcaf1, Dctn2, Ddit4, Ddost, Ddr2, Ddx39a, Ddx3y, Ddx47, Ddx50, Ddx56, Decr1, Def8, Defa29, Defa-rs2, Dennd2b, Deptor, Derl2, Desi1, Dguok, Dhfr, Dhrs3, Dhx15, Dhx35, Dhx40, Diaph3, Dimt1, Dkk1, Dkkl1, Dlat, Dlx5, Dmtn, Dnajb1, Dnajb11, Dnajb4, Dnajb6, Dnajc19, Dnajc3, Dnajc4, Dnajc5b, Dnase1, Dnm1l, Doc2g, Dok2, Dok3, Dolpp1, DP1, Dpagt1, Gpt, Dpf1, Dpp4, Dpp8, Drg2, Drosha, Dsc2, Dst, Dtnb, Dtnbp1, Dtx1, Dus2, Dvl2, Dync2i1, Dync2li1, Dynlrb2, E2f6, E2f8, E4f1, Ebi3, Ebp, Ece2, Echdc3, Edc3, Edem1, Edn1, Eef2k, Efemp2, Efhd1, Efnb1, Efnb3, Efs, Eftud2, Egfr, Ehd3, Ei24, Eif1a, Eif1ax, Eif1b, Eif2s1, Eif3d, Eif3e, Eif3f, Eif3g, Eif3i, Eif3k, Eif4a3, Eif4e, Eif5, Eif6, Elavl1, Elk3 (PMID 17555576)
- Elmo3, Eloa, Elof1, Emc3, Emc6, Emp2, Enpp2, Enpp6, Entr1, Epb41l4a, Epc1, Epha2, Ephx1, Erbb3, Ercc4, Ergic1, Ergic3, Erh, Esr1, Etfrf1, Etohd2, Ets2, Etv4, Exosc10, Exosc5, Ext2, Ezr, F7, Faah, Fads1, Faf2, Fam107b, Fam110a, Fam120b, Fam3c, Fam3d, Fancc, Fars2, Fastkd3, Fbh1, Fbln2, Fbln5, Fbxl12, Fbxl3, Fbxl8, Fbxo11, Fbxo3, Fbxo6, Fbxw11, Fbxw4, Fen1, Fgd4, Fgfr1op2, Fgfrl1, Fh1, Fhl1, Fhl2, Fibp, Fkbp4, Fkbp7, Flot1, Flywch2, Fmo1, Fnbp1l, Fnbp4, Fndc3b, Fosl1, Foxo3, Fpgs, Frmd4b, Fscn1, Fscn3, Fubp1, Fuca1, Furin, Fut7, Fxyd4, Fzd7, Fzr1, G0s2, Gab1, Gad2, Gadd45b, Gadd45g, Galc, Galns, Galnt10, Galnt2, Galt, Ganab, Gart, Gas1, Gata2, Gatad1, Gc, Gda, Gdf10, Gdf3, Gemin2, Gfap, Gfm1, Gga1, Gga3, Ggct, Ghitm, Ghr, Gigyf2, Gimap3, Gja1, Gjb5, Glb1, Glg1, Gli1, Glrx5, Glud1, Glycam1, Gmeb2, Gmip, Gnb4, Gng3, Gnl3, Gnpat, Gorasp1, Gorasp2, Gosr1, Gosr2, Got1, Gpld1, Gpnmb, Gpr35, Gpr39, Gps2, Gpsm2, Grap, Grb7, Grn, Gspt1, Gsr, Gsta2, Gstm3, Gstt2, Gtf2b, Gtf2h5, Gtf2i, Gtpbp1, Gtpbp4, Guca2b, Gzmc, H19, H1f0 (PMID 17555576)
- H1f2, H2-Ab1, H2ac23, H2az1, H2az2, H2bc22, H2-DMb1, H2-Eb1, H2-K1, H3f3b, Hars1, Hat1, Haus1, Hba-a1, Hbb-b2, Hbs1l, Hdac2, Hdac6, Hddc3, Helb, Heyl, Hfe, Hgsnat, Hic2, Higd1a, Hint1, Hmg20a, Hmgb2, Hmgcs1, Hmgcs2, Hmgn1, Hnf4a, Hnrnpa3, Hnrnpab, Hnrnph2, Hnrnpl, Hoxd8, Hpx, Hs6st1, Hsd17b3, Hsp90aa1, Hsp90ab1, Hsp90b1, Hspa1l, Hspa4, Hspa4l, Hspa5, Hspa8, Hspb3, Hspd1, Hspe1, Hsph1, Hyal2, Hycc1, Hyi, Ica1, Icmt, Icosl, Id1, Id4, Ier3ip1, Ifi30, Ifi44, Ift20, Ift88, Igf1, Igf2, Igfbp4, Igfbp6, Il11ra2, Il4, Il4i1, Il5, Ilk, Impa1, Ing1, Ing4, Inhba, Inpp5a, Insl3, Insl6, Ints6, Ints6l, Ipo4, Irag2, Irf3, Irf7, Irf9, Irx3, Isg20, Islr, Isoc2b, Isy1, Itga6, Itgb2l, Itgb3, Itgb5, Itgb7, Itih3, Itih5, Itm2b, Itpr1, Ivns1abp, Jade1, Jagn1, Jak1, Jam2, Jarid2, Jun, Jund, Kank3, Kcnh2, Kcnj8, Kdelr3, Kdm4b, Kdm4d, Kdm5b, Khdrbs3, Kif23, Kif4, Klf7, Klhdc2, Klhl10, Klhl11, Klk1b27, Klk1b3, Klk8, Klk9, Klkb1, Krt1, Krt17, Krt19, Krt5, Krt7, Krtcap3, Lamc2, Lamp2, Lancl1, Laptm5, Larp1b, Larp7, Lck, Ldb2, Ldha, Ldhc, Letm1, Lgals1, Lig1, Limk1, Lin37 (PMID 17555576)
- Lin7b, Lmna, Lmod1, Lpcat4, Mboat2, Lpl, Lpp, Lrfn4, Lrp1b, Lrrc18, Lrrc23, Lrrc41, Lrrfip2, Ltf, Lum, Ly6a, Ly6e, Lysmd2, Lyzl1, M1ap, Macf1, Macroh2a1, Maf1, Mageb18, Maged2, Magi3, Magoh, Magohb, Manf, Map1lc3a, Map1lc3b, Map2k1, Map3k1, Map4, Map7, Mapk10, Mapk7, Mapt, Marchf10, Marcks, Matn2, Matr3, Mb, Mbd3, Mbnl1, Mcfd2, Mcl1, Mcm2, Mcm6, Mdh2, Mdk, Mdm2, Mdn1, Med10, Med11, Med28, Meig1, Meis2, Men1, Mesp2, Mettl1, Mfap2, Mfap3, Mff, Mgat1, Mgst1, Midn, Mif, Mkln1, Mkrn2, Mlc1, Mlx, Mlxipl, Mmp2, Mmp3, Mmp9, Mob1b, Morf4l2, Mpdu1, Mpg, Mpnd, Mpp1, Mrpl13, Mrpl17, Mrpl18, Mrpl2, Mrpl24, Mrpl3, Mrpl37, Mrpl39, Mrpl51, Mrpl57, Mrps18b, Mrps18c, Mrps23, Mrps25, Mrps6, Msmo1, Mtap, Mterf4, Mthfd1l, Mthfd2, Mtor, Mtss1, Mtx1, Mutyh, Mxi1, Myb, Mybpc2, Mybph, Mydgf, Myg1, Myh6, Myh7, Myl1, Myl7, Myo18a, Myo1c, Myo7b, Myoz2, Hemk2, Naa16, Naalad2, Nans, Napa, Nat8, Nbr1, Ncam1, Ncapd2, Ncapg2, Ncf4, Ncoa4, Ncor2, Ndrg2, Ndufa5, Nectin1, Nedd1, Nedd4, Nek4, Nelfcd, Nexn, Nf2, Nfic, Nfkb2, Nfkbiz, Nherf1, Nid2, Nifk, Nkiras2, Nme1, Nme6 (PMID 17555576)
- Nme8, Nnat, Nnmt, Nomo1, Notch3, Npm3, Npy1r, Nqo1, Nr1i3, Nr2c1, Nr2f1, Nr3c1, Nr4a1, Nradd, Nrbp1, Nrbp2, Nrm, Nsg2, Nsun6, Nt5m, Ntan1, Nthl1, Nucb1, Nucks1, Nudc, Nudt21, Nudt6, Nup35, Nus1, Nusap1, Oas1a, Oas1f, Oat, Ociad1, Oga, Olfm1, Olfml3, Opa1, Oplah, Ormdl3, Os9, Osbpl10, Osbpl1a, Osbpl5, Osr1, Otub2, Otud5, Oxa1l, Oxct1, Oxct2b, Oxr1, P4ha2, P4hb, Pacsin2, Padi2, Pafah1b2, Pak1, Pak1ip1, Pak4, Pals2, Pan2, Rdh14, Pard6a, Patl1, Pbk, Pbld1, Pcbp1, Pcbp3, Pcif1, Pck2, Pcna, Pcsk2, Pcsk6, Pcx, Pdcd1, Pdcd2, Pdcd6, Pde9a, Pdgfa, Pdia4, Pdk2, Pdlim1, Pdlim2, Pdpk1, Pdxdc1, Pdxk, Pecr, Pemt, Penk, Pepd, Pex1, Pfn2, Pgam5, Pgd, Pgf, Pgpep1, Pgrmc1, Pgrmc2, Pgs1, Phb2, Phc2, Phf23, Phf5a, Phf7, Phkg2, Phospho2, Phpt1, Pick1, Piga, Pigc, Pigyl, Pin1, Pin4, Pink1, Pip5k1c, Pitpna, Piwil2, Pkd1, Pkib, Pklr, Pkn2, Pkn3, Pla2g10, Pla2g12b, Pla2g15, Pla2g2a, Pla2g2d, Pla2g7, Plagl1, Plagl2, Plaur, Plek2, Plekha2, Plekhb2, Plk2, Plpp3, Plrg1, Pltp, Pmfbp1, Pmm2, Pmpcb, Pnisr, Pnpla2, Pnpla3, Poglut2, Pold1, Pold2, Pold4, Poll, Polr3f, Pomgnt1 (PMID 17555576)
- Pomgnt2, Pop4, Popdc2, Porcn, Postn, Pot1a, Ppan, Ppara, Ppat, Ppcs, Pphln1, Ppih, Ppil2, Ppm1b, Ppm1g, Ppp1cc, Ppp1r13b, Ppp1r15b, Ppp1r8, Ppp2r5d, Ppp2r5e, Ppp3r1, Ppp4r1, PPP4R1L, Ppp4r3b, Inpp5k, Pqbp1, Prap1, Prdx3, Prep, Prickle3, Prkar1a, Prkar1b, Prkar2b, Prkca, Prkg1, Prkrip1, Prkx, Prl, Prl6a1, Prm3, Prmt7, Prpf31, Prpf38a, Prpf4b, Prpf6, Prpf8, Prps1, Prss12, Prss2, Prss29, Psap, Psat1, Psd3, Psenen, Psma1, Psma4, Psma6, Psmb2, Psmb3, Psmb4, Psmb5, Psmc2, Psmd6, Psmd7, Psrc1, Pstpip1, Ptbp2, Ptbp3, Ptch1, Ptgds, Ptger4, Ptges, Ptgr3, Ptk2, Ptms, Ptpa, Ptpn1, Ptpn13, Ptpn21, Ptpn23, Ptpra, Ptpre, Ptprs, Pts, Pudp, Puf60, Pwwp2b, Pxk, Pxmp4, Pycr1, Pycr2, Pygm, Rab11a, Rab1a, Rab29, Rabggtb, Rabif, Racgap1, Rad51ap1, Rad51b, Raet1c, Ralgapa1, Ralgds, Ralgps1, Ramp1, Ranbp1, Rangap1, Rangrf, Rapsn, Rara, Rarg, Rars1, Rasa2, Rasa4, Rasal1, Rasip1, Rassf1, Rassf7, Rbbp4, Rbbp6, Rbck1, Mak16, Rbm3, Rbm39, Rbm43, Rbm6, Rbm8a, Rbms3, Rbp4, Rbpms, Rbx1, Rcbtb2, Rcor3, Rdh10, Reep3, Rere, Retnla, Retreg1, Slc50a1, Rgs11, Rgs5, Rhbdl1, Riok3, Ripk3, Rlbp1, RNASET2, Rnf126, Rnf128, Rnf13 (PMID 17555576)
- Rnf146, Rnf185, Rnf19a, Rnf215, Rnf6, Rnf7, Rnft1, Rnh1, Rnpep, Rora, Rpa3, Rpain, Rpgrip1, Rpl12, Rpl22, Rpl22l1, Rpl24, Rpl38, Rpn1, Rpp40, Rps14, Rps27l, Rps3, Rps6ka2, Rragd, Rrp1b, Rrs1, Rsl1d1, Rsu1, Rtl8a, Rtn2, Rtn4, Ruvbl1, Ruvbl2, S100a13, S100a16, S100a9, Samhd1, Sap18, Sar1a, Sardh, Satb1, Sav1, Scamp1, Scd1, Scg5, Scgb1a1, Scp2, Scpep1, Sec31a, Sec61a1, Sec63, Selenbp1, Selenop, Selenos, Sema3f, Sergef, Serp1, Serpina12, Serpina1b, Serpinb5, Serpinf2, Serping1, Serpinh1, Sesn1, Set, Setd2, Setd3, Setd7, Sf3b3, Sfrp1, Sfxn1, Sfxn3, Sfxn4, Sgms1, Sgo1, Sgsm3, Sh2d3c, Sh3bgrl3, Sh3gl1, Sh3glb2, Shcbp1, Shisa5, Shkbp1, Siah1a, Sigmar1, Sin3b, Skap2, Skic2, Skic8, Skil, Slamf1, Slbp, Slc11a2, Slc14a2, Slc16a1, Slc20a1, Slc22a5, Slc25a11, Slc25a13, Slc25a19, Slc25a33, Slc25a37, Slc25a4, Slc25a45, Slc25a5, Slc30a6, Slc30a9, Slc31a1, Slc34a3, Slc35a1, Slc35a4, Slc35b1, Slc35b4, Slc36a2, Slc39a11, Slc39a5, Slc39a7, Slc40a1, Slc49a4, Slc51a, Slc5a2, Slc6a6, Slc7a6, Slc7a7, Slc7a8, Slc9b2, Slco4a1, Slurp1, Smad7, Smarcal1, Smarcb1, Smarcd2, Rexo2, Smoc1, Smpd3, Smpdl3a, Smpdl3b, Smtn, Smu1, Snapc2, Snapc4, Sncg, Snf8, Snrpa, Snrpa1, Snrpb, Snrpd1, Snx16, Snx4 (PMID 17555576)
- Snx9, Socs3, Socs5, Sod2, Sod3, Sorl1, Sox4, Sox5, Spa17, Spag5, Spag6, Spart, Spata3, Specc1l, Spg7, Spint2, Spock2, Spred1, SPRR2A, Sprr2d, Spsb1, Spsb2, Spsb3, Spz1, Sqle, Srm, Srp9, Srpk3, Srpra, Srprb, Srpx2, Srrt, Srsf1, Srsf11, Sstr2, Ssu72, Stag2, Stambp, Stard7, Stat1, Stat2, Stat4, Stfa2l1, Stim1, Stk11, Stk25, Stk32c, Stk36, Stmn1, Stom, Stra6, Strap, Stt3a, Stx17, Stx5a, Stx8, Suclg1, Sugp2, Sulf2, Supt4a, Supt5, Svs5, Syne2, Synpo, Sytl2, Szrd1, Tacc3, Tada2a, Taf12, Taf5l, Taf6, Tagln, Taok1, Tarbp2, Tars1, Tbk1, Tbrg4, Tceal8, Tcerg1, Tcf3, Tcf4, Vps72, Tcn2, Tcp11, Tcta, Tdg, Tecr, Tek, Tes, Tfam, Tfcp2l1, Tfdp1, Tff1, Tgs1, Thap2, Thoc1, Thra, Thsd1, Thyn1, Tial1, Tifab, Timm17a, Timm17b, Timm23, Timp3, Tiparp, Tjap1, Tjp1, Tk1, Tk2, Tle2, Tlk2, Tm4sf1, Tm9sf2, Tm9sf4, Tmed2, Tmed9, Tmem109, Tmem115, Tmem127, Tmem132a, Tmem135, Tmem144, Tmem176b, Tmem186, Tmem41b, Tmem43, Tmem53, Tmem62, Tmem68, Tmem9, Tmt1a, Tnfaip2, Tnfrsf11b, Tnni2, Tns2, Tom1, Tomm34, Topors, Tox3, Tpd52, Tpi1, Tpp1, Tprg1l, Traf4, Traf7, Trak1, Tram2, Trem2, Triap1 (PMID 17555576)
- Trim11, Trim27, Trmt1, Trp53, Trp53bp2, Trub2, Tsc1, Tspan33, Tspan8, Tspyl2, Tssc4, Ttc16, Ttc17, Ttc39c, Ttc4, Ttl, Tuba1c, Tuba1b, Tuba4a, Tuba8, Tubb5, Tulp2, Tulp4, Tusc3, Twist2, Txlna, Txn1, Txndc16, Txnrd1, Uba2, Uba7, Ubac1, Ube2c, Ube2f, Ube2h, Ube2j1, Ube2q1, Ubfd1, Ubl3, Ubl5, Ubqln4, Ubtd1, Ubtf, Uck2, Ucp2, Unc119b, Unc50, Upf1, Uqcr11, Uqcrb, Uqcrc1, Uqcrfs1, Uqcrq, Uroc1, Use1, Usp1, Usp10, Usp16, Usp2, Usp8, Vamp2, Vash1, Vbp1, Vdac1, Vgll4, Vps33a, Vps37a, Vps8, Vwf, Wac, Was, Washc3, Wdr11, Wdr12, Wdr19, Wdr31, Wdr45, Wdr46, Wdr62, Wdr74, Wfdc2, Wnt4, Wsb2, Xab2, Xpnpep1, Xrcc1, Xrcc5, Xrn2, Ybx3, Yipf1, Yju2b, Ywhae, Ywhah, Zc3h14, Zc3h3, Zc3h7a, Zdhhc5, Zfand1, Zfand5, Zfp106, Zfp207, Zfp36, Zfp36l1, Zfp511, Zfp523, Zfp593, Zfp706, Zfpm1, Zfyve21, Zgpat, Zmynd11, Zup1 (PMID 17555576)
- Ca3, Cd3d, Cdc20, Cdkn1a, Crp, Cyp17a1, Ggt1, Gstm6, Krt4, Lifr, Stat5a, Tgm2 (PMID 14976129)
- Cxcl2, Ifng, Il1b, Tgfb3 (PMID 15885639)

The compound results in decreased expression of mRNA:
- Abcb1a, Abhd4, Acsl1, Acy3, Adpgk, Ank1, Ap2a1, Aqp1, Arsa, Bcl6b, Bloc1s6, Bnip3, C1s1, C3, Ca3, Casp6, Ccl21b, Ccnd2, Cd36, Cd3d, Cd74, Cenpx, Ces2a, Cfd, Cirbp, Clk1, Clmn, Deptor, Dnajb6, Ebf1, Echdc2, Esr1, Farsb, Fbxl12, Foxo3, Frmd4b, Fzd7, Gab1, Gga1, Ghitm, Gli1, Glrx, Gpc3, Gpld1, Gstm3, H1f2, H2-Eb1, Hacd2, Hmgcs2, Hnf4a, Hnrnpl, Hsd3b1, Hyal2, Icosl, Igfbp6, Il4, Irx3, Itgb5, Kcnj8, Klk8, Lpl, Lrrc23, Lyz2, Map1lc3b, Mlxipl, Mtx1, Mup1, Myh6, Ncam1, Nfia, Oplah, Pde8a, Pdk2, Pink1, Pltp, Poll, Ppp2r5e, Prkg1, Ptgds, Raet1c, Ranbp17, Rora, Rpl38, Scd1, Scg5, Serpina6, Sgms1, Slc6a6, Smad3, Smarcal1, Spart, Sprr2d, Tacc3, Thsd1, Ugt1a6a (PMID 17942748)
- Acrbp, Art3, Cenpe, Clic3, Ctsb, Ddah2, Dhodh, Fabp3, Glul, Gnao1, Gpr83, Hgf, Hip1, Id2, Ifnar2, Klf9, Ldhb, Mcm4, Mrpl55, Mt1, Nt5dc2, Pfdn5, Pou2af1, Ppt1, Prkacb, Procr, Rhox6, Ptn, Pttg1, Rpl5, Sh2d2a, Slc22a7, Slc27a1, Spc24, Sqstm1, Ssb, Toe1, Ubn1, Vldlr, Vps28, Wbp2, Zfp354a (PMID 17555576)
- Acadm, Apoc1, Cpe, Cyp21a1, Cyp4b1, Dlat, Enpp2, Ephx1, Fah, Fxyd4, Gata2, Hba-a1, Hbb, Hexa, Lp1, Mapk3, Mdk, Mgst1, Ndrg2, Nherf2, Penk, Rere, Selenop, Sfrp1 (PMID 16174780)
- Abcb11, Abcg5, Abcg8, Cyp7a1, Cyp8b1, Slc10a1, Slco1a1, Slco1b2 (PMID 16606610)
- Ccl3, Ccl5, Ccr2, Ccr3, Ccr4, Ccr5, Ccr7, Tgfb1 (PMID 12538720)
- Apoe, Gsta4, Gstm5, Gstt2, Igf1, Lipc (PMID 14976129)
- App, Cox7b, Cst3, Dcn, Itm2b, Mgp (PMID 19400957)
- Atp2b1, Atp7a, Heph, Slc31a1, Slc40a1, Trpv6 (PMID 27690074)
- Ccr1, Ccr6, Ccr8, Cxcl10, Il6, Tnf (PMID 15885639)
- Cyp2b10, Cyp3a11, Hnf1a, Nr1h4, Sult2a1, Ugt1a1 (PMID 27818225)
- Cyp27a1, Cyp7b1, Fgf15, Slco1a4 (PMID 34058177)
- Jak1, Rcor3, Snapc2, Spock2 (PMID 16467188)
- Cartpt, Npy, Trpc5 (PMID 29112739)
- Casp3, Iapp, Nos2 (PMID 29935216)
- Nr1h4, Ifng (PMID 36329302)
- Plcz1, Tssk4 (PMID 31588058)
- Abcc2 (PMID 26040663)
- Cat (PMID 31931096)
- Dnmt3a (PMID 31463084)
- Mmp9 (PMID 30675821)
- Sptbn1 (PMID 24096037)

The compound results in decreased expression of protein:
- Cyp27a1, Cyp7a1, Cyp7b1, Rab11a, Slc10a2 (PMID 34058177)
- Abcb11, Abcc2, Slc10a1 (PMID 26040663)
- Atp2b1, Atp7a, Slc31a1 (PMID 27690074)
- Hnf1a, Nr1h4 (PMID 27818225)
- Ighg, Mmp9 (PMID 12538720)

The compound results in increased expression of protein:
- Cxcl10, Cxcr3, Egr1, Il17a, Rorc (PMID 36329302)
- Alpl, Got1, Gpt (PMID 38244730)

Compound: Ethinyl Estradiol (MeSH D004997)
